Compound: Tetrahydrozoline
KEGG compound C07912
Also called: Tetryzoline; 2-Tetralin-1-yl-4,5-dihydro-1H-imidazole

[Properties]
Formula: C13H16N2
Exact mass: 200.1313
Mol weight: 200.28

[Comment]
Same as: D08578

[Cross-references]
CAS: 84-22-0
PubChem: 10114
ChEBI: 28674
NIKKAJI: J4.437G
